Ppp2r4: innate immunity interactions
Curated in InnateDB. Organism: Mus musculus.

- Ppp2r4 interacts with Ppp2ca (physical association). anti bait coimmunoprecipitation, brain, PMID 23063725